HADH
Type: protein
Organism: Homo sapiens
Identifier: Q16836
Protein name: Hydroxyacyl-coenzyme A dehydrogenase, mitochondrial

Targets:
- HADH up-regulates the quantity of 3-oxodecanoyl-CoA (small molecule) by chemical modification. PMID 16176262
- HADH up-regulates the quantity of 3-oxohexanoyl-CoA (small molecule) by chemical modification. PMID 16176262
- HADH up-regulates the quantity of 3-oxolauroyl-CoA (small molecule) by chemical modification. PMID 16176262
- HADH up-regulates the quantity of 3-oxooctanoyl-CoA (small molecule) by chemical modification. PMID 16176262
- HADH up-regulates the quantity of NADH(2-) (small molecule) by chemical modification. PMID 16176262
- HADH up-regulates the quantity of acetoacetyl-CoA(4-) (small molecule) by chemical modification. PMID 16176262
- HADH down-regulates the quantity of (S)-3-hydroxybutanoyl-CoA (small molecule) by chemical modification. PMID 16176262
- HADH down-regulates the quantity of (S)-3-hydroxydecanoyl-CoA (small molecule) by chemical modification. PMID 16176262
- HADH down-regulates the quantity of (S)-3-hydroxyhexanoyl-CoA (small molecule) by chemical modification. PMID 16176262
- HADH down-regulates the quantity of (S)-3-hydroxylauroyl-CoA (small molecule) by chemical modification. PMID 16176262
- HADH down-regulates the quantity of (S)-3-hydroxyoctanoyl-CoA (small molecule) by chemical modification. PMID 16176262
- HADH down-regulates the quantity of NAD(1-) (small molecule) by chemical modification. PMID 16176262